Organism: Homo sapiens
Modification: cleavage

Substrates and sites (the sources may list a subunit or partner of the modifying enzyme):
- A2M: Phe834 [SIGNOR; PMID 12631277]

Enzyme: CTSE
Protein name: Cathepsin E